MNXR172446: kynurenine--oxoglutarate transaminase

Reaction: kynurenate (MNXM1113) + L-glutamate (MNXM741173) = 2-oxoglutarate (MNXM1368744) + L-kynurenine (MNXM733142)
Not balanced or not checked.
Compounds:
- kynurenate (MNXM1113; chebi:58454), C10H6NO3, charge -1, SMILES O=C([O-])C1=NC2=C(C=CC=C2)C(O)=C1
- L-glutamate (MNXM741173; chebi:29985), C5H8NO4, charge -1, SMILES [NH3+][C@@H](CCC(=O)[O-])C(=O)[O-]
- 2-oxoglutarate (MNXM1368744; chebi:16810), C5H4O5, charge -2, SMILES O=C([O-])CCC(=O)C(=O)[O-]
- L-kynurenine (MNXM733142; chebi:57959), C10H12N2O3, charge 0, SMILES NC1=CC=CC=C1C(=O)C[C@H]([NH3+])C(=O)[O-]
EC numbers: 2.6.1.7 (kynurenine--oxoglutarate transaminase)

The same reaction in each source database:
- SABIO-RK 14606: 2-Oxoglutarate + L-Kynurenine = L-Glutamate + 4-Hydroxy-2-quinolinecarboxylic acid
